Curated chemical-gene interactions, Comparative Toxicogenomics Database (part 18 of 31)
Organism: Homo sapiens

- [INS protein co-treated with Dexamethasone co-treated with 1-Methyl-3-isobutylxanthine co-treated with the compound co-treated with bisphenol A] results in increased expression of SEC63 mRNA (PMID 28628672)
- [INS protein co-treated with Dexamethasone co-treated with 1-Methyl-3-isobutylxanthine co-treated with the compound co-treated with bisphenol A] results in increased expression of SECISBP2L mRNA (PMID 28628672)
- [INS protein co-treated with Dexamethasone co-treated with 1-Methyl-3-isobutylxanthine co-treated with the compound co-treated with bisphenol A] results in increased expression of SEPSECS mRNA (PMID 28628672)
- [INS protein co-treated with Dexamethasone co-treated with 1-Methyl-3-isobutylxanthine co-treated with the compound co-treated with bisphenol A] results in increased expression of SERINC1 mRNA (PMID 28628672)
- [INS protein co-treated with Dexamethasone co-treated with 1-Methyl-3-isobutylxanthine co-treated with the compound co-treated with bisphenol A] results in increased expression of SERPINA3 mRNA (PMID 28628672)
- [INS protein co-treated with Dexamethasone co-treated with 1-Methyl-3-isobutylxanthine co-treated with the compound co-treated with bisphenol A] results in increased expression of SERPINF1 mRNA (PMID 28628672)
- [INS protein co-treated with Dexamethasone co-treated with 1-Methyl-3-isobutylxanthine co-treated with the compound co-treated with bisphenol A] results in increased expression of SERPING1 mRNA (PMID 28628672)
- [INS protein co-treated with Dexamethasone co-treated with 1-Methyl-3-isobutylxanthine co-treated with the compound co-treated with bisphenol A] results in increased expression of SERTAD1 mRNA (PMID 28628672)
- [INS protein co-treated with Dexamethasone co-treated with 1-Methyl-3-isobutylxanthine co-treated with the compound co-treated with bisphenol A] results in increased expression of SFRP2 mRNA (PMID 28628672)
- [INS protein co-treated with Dexamethasone co-treated with 1-Methyl-3-isobutylxanthine co-treated with the compound co-treated with bisphenol A] results in increased expression of SFT2D2 mRNA (PMID 28628672)
- [INS protein co-treated with Dexamethasone co-treated with 1-Methyl-3-isobutylxanthine co-treated with the compound co-treated with bisphenol A] results in increased expression of SGMS1 mRNA (PMID 28628672)
- [INS protein co-treated with Dexamethasone co-treated with 1-Methyl-3-isobutylxanthine co-treated with the compound co-treated with bisphenol A] results in increased expression of SGMS2 mRNA (PMID 28628672)
- [INS protein co-treated with Dexamethasone co-treated with 1-Methyl-3-isobutylxanthine co-treated with the compound co-treated with bisphenol A] results in increased expression of SH3BGRL mRNA (PMID 28628672)
- [INS protein co-treated with Dexamethasone co-treated with 1-Methyl-3-isobutylxanthine co-treated with the compound co-treated with bisphenol A] results in increased expression of SH3D19 mRNA (PMID 28628672)
- [INS protein co-treated with Dexamethasone co-treated with 1-Methyl-3-isobutylxanthine co-treated with the compound co-treated with bisphenol A] results in increased expression of SHC3 mRNA (PMID 28628672)
- [INS protein co-treated with Dexamethasone co-treated with 1-Methyl-3-isobutylxanthine co-treated with the compound co-treated with bisphenol A] results in increased expression of SIDT2 mRNA (PMID 28628672)
- [INS protein co-treated with Dexamethasone co-treated with 1-Methyl-3-isobutylxanthine co-treated with the compound co-treated with bisphenol A] results in increased expression of SIRT4 mRNA (PMID 28628672)
- [INS protein co-treated with Dexamethasone co-treated with 1-Methyl-3-isobutylxanthine co-treated with the compound co-treated with bisphenol A] results in increased expression of SKIC8 mRNA (PMID 28628672)
- [INS protein co-treated with Dexamethasone co-treated with 1-Methyl-3-isobutylxanthine co-treated with the compound co-treated with bisphenol A] results in increased expression of SLC25A18 mRNA (PMID 28628672)
- [INS protein co-treated with Dexamethasone co-treated with 1-Methyl-3-isobutylxanthine co-treated with the compound co-treated with bisphenol A] results in increased expression of SLC27A3 mRNA (PMID 28628672)
- [INS protein co-treated with Dexamethasone co-treated with 1-Methyl-3-isobutylxanthine co-treated with the compound co-treated with bisphenol A] results in increased expression of SLC29A3 mRNA (PMID 28628672)
- [INS protein co-treated with Dexamethasone co-treated with 1-Methyl-3-isobutylxanthine co-treated with the compound co-treated with bisphenol A] results in increased expression of SLC2A5 mRNA (PMID 28628672)
- [INS protein co-treated with Dexamethasone co-treated with 1-Methyl-3-isobutylxanthine co-treated with the compound co-treated with bisphenol A] results in increased expression of SLC35C1 mRNA (PMID 28628672)
- [INS protein co-treated with Dexamethasone co-treated with 1-Methyl-3-isobutylxanthine co-treated with the compound co-treated with bisphenol A] results in increased expression of SLC39A11 mRNA (PMID 28628672)
- [INS protein co-treated with Dexamethasone co-treated with 1-Methyl-3-isobutylxanthine co-treated with the compound co-treated with bisphenol A] results in increased expression of SLC43A2 mRNA (PMID 28628672)
- [INS protein co-treated with Dexamethasone co-treated with 1-Methyl-3-isobutylxanthine co-treated with the compound co-treated with bisphenol A] results in increased expression of SLC48A1 mRNA (PMID 28628672)
- [INS protein co-treated with Dexamethasone co-treated with 1-Methyl-3-isobutylxanthine co-treated with the compound co-treated with bisphenol A] results in increased expression of SLIT3 mRNA (PMID 28628672)
- [INS protein co-treated with Dexamethasone co-treated with 1-Methyl-3-isobutylxanthine co-treated with the compound co-treated with bisphenol A] results in increased expression of SMARCA1 mRNA (PMID 28628672)
- [INS protein co-treated with Dexamethasone co-treated with 1-Methyl-3-isobutylxanthine co-treated with the compound co-treated with bisphenol A] results in increased expression of SMARCA2 mRNA (PMID 28628672)
- [INS protein co-treated with Dexamethasone co-treated with 1-Methyl-3-isobutylxanthine co-treated with the compound co-treated with bisphenol A] results in increased expression of SMIM11 mRNA (PMID 28628672)
- [INS protein co-treated with Dexamethasone co-treated with 1-Methyl-3-isobutylxanthine co-treated with the compound co-treated with bisphenol A] results in increased expression of SMIM14 mRNA (PMID 28628672)
- [INS protein co-treated with Dexamethasone co-treated with 1-Methyl-3-isobutylxanthine co-treated with the compound co-treated with bisphenol A] results in increased expression of SMIM7 mRNA (PMID 28628672)
- [INS protein co-treated with Dexamethasone co-treated with 1-Methyl-3-isobutylxanthine co-treated with the compound co-treated with bisphenol A] results in increased expression of SMOC1 mRNA (PMID 28628672)
- [INS protein co-treated with Dexamethasone co-treated with 1-Methyl-3-isobutylxanthine co-treated with the compound co-treated with bisphenol A] results in increased expression of SMOC2 mRNA (PMID 28628672)
- [INS protein co-treated with Dexamethasone co-treated with 1-Methyl-3-isobutylxanthine co-treated with the compound co-treated with bisphenol A] results in increased expression of SMYD4 mRNA (PMID 28628672)
- [INS protein co-treated with Dexamethasone co-treated with 1-Methyl-3-isobutylxanthine co-treated with the compound co-treated with bisphenol A] results in increased expression of SNIP1 mRNA (PMID 28628672)
- [INS protein co-treated with Dexamethasone co-treated with 1-Methyl-3-isobutylxanthine co-treated with the compound co-treated with bisphenol A] results in increased expression of SNRPN mRNA (PMID 28628672)
- [INS protein co-treated with Dexamethasone co-treated with 1-Methyl-3-isobutylxanthine co-treated with the compound co-treated with bisphenol A] results in increased expression of SNURF mRNA (PMID 28628672)
- [INS protein co-treated with Dexamethasone co-treated with 1-Methyl-3-isobutylxanthine co-treated with the compound co-treated with bisphenol A] results in increased expression of SOX13 mRNA (PMID 28628672)
- [INS protein co-treated with Dexamethasone co-treated with 1-Methyl-3-isobutylxanthine co-treated with the compound co-treated with bisphenol A] results in increased expression of SPARCL1 mRNA (PMID 28628672)
- [INS protein co-treated with Dexamethasone co-treated with 1-Methyl-3-isobutylxanthine co-treated with the compound co-treated with bisphenol A] results in increased expression of SPCS1 mRNA (PMID 28628672)
- [INS protein co-treated with Dexamethasone co-treated with 1-Methyl-3-isobutylxanthine co-treated with the compound co-treated with bisphenol A] results in increased expression of SPMIP6 mRNA (PMID 28628672)
- [INS protein co-treated with Dexamethasone co-treated with 1-Methyl-3-isobutylxanthine co-treated with the compound co-treated with bisphenol A] results in increased expression of SPOCK1 mRNA (PMID 28628672)
- [INS protein co-treated with Dexamethasone co-treated with 1-Methyl-3-isobutylxanthine co-treated with the compound co-treated with bisphenol A] results in increased expression of SRPX2 mRNA (PMID 28628672)
- [INS protein co-treated with Dexamethasone co-treated with 1-Methyl-3-isobutylxanthine co-treated with the compound co-treated with bisphenol A] results in increased expression of SRPX mRNA (PMID 28628672)
- [INS protein co-treated with Dexamethasone co-treated with 1-Methyl-3-isobutylxanthine co-treated with the compound co-treated with bisphenol A] results in increased expression of SRRM3 mRNA (PMID 28628672)
- [INS protein co-treated with Dexamethasone co-treated with 1-Methyl-3-isobutylxanthine co-treated with the compound co-treated with bisphenol A] results in increased expression of SSBP2 mRNA (PMID 28628672)
- [INS protein co-treated with Dexamethasone co-treated with 1-Methyl-3-isobutylxanthine co-treated with the compound co-treated with bisphenol A] results in increased expression of SSPN mRNA (PMID 28628672)
- [INS protein co-treated with Dexamethasone co-treated with 1-Methyl-3-isobutylxanthine co-treated with the compound co-treated with bisphenol A] results in increased expression of SSU72 mRNA (PMID 28628672)
- [INS protein co-treated with Dexamethasone co-treated with 1-Methyl-3-isobutylxanthine co-treated with the compound co-treated with bisphenol A] results in increased expression of ST3GAL4 mRNA (PMID 28628672)
- [INS protein co-treated with Dexamethasone co-treated with 1-Methyl-3-isobutylxanthine co-treated with the compound co-treated with bisphenol A] results in increased expression of ST6GALNAC6 mRNA (PMID 28628672)
- [INS protein co-treated with Dexamethasone co-treated with 1-Methyl-3-isobutylxanthine co-treated with the compound co-treated with bisphenol A] results in increased expression of STARD5 mRNA (PMID 28628672)
- [INS protein co-treated with Dexamethasone co-treated with 1-Methyl-3-isobutylxanthine co-treated with the compound co-treated with bisphenol A] results in increased expression of STAU1 mRNA (PMID 28628672)
- [INS protein co-treated with Dexamethasone co-treated with 1-Methyl-3-isobutylxanthine co-treated with the compound co-treated with bisphenol A] results in increased expression of STEEP1 mRNA (PMID 28628672)
- [INS protein co-treated with Dexamethasone co-treated with 1-Methyl-3-isobutylxanthine co-treated with the compound co-treated with bisphenol A] results in increased expression of STIM1 mRNA (PMID 28628672)
- [INS protein co-treated with Dexamethasone co-treated with 1-Methyl-3-isobutylxanthine co-treated with the compound co-treated with bisphenol A] results in increased expression of STIM2 mRNA (PMID 28628672)
- [INS protein co-treated with Dexamethasone co-treated with 1-Methyl-3-isobutylxanthine co-treated with the compound co-treated with bisphenol A] results in increased expression of STOML1 mRNA (PMID 28628672)
- [INS protein co-treated with Dexamethasone co-treated with 1-Methyl-3-isobutylxanthine co-treated with the compound co-treated with bisphenol A] results in increased expression of STX12 mRNA (PMID 28628672)
- [INS protein co-treated with Dexamethasone co-treated with 1-Methyl-3-isobutylxanthine co-treated with the compound co-treated with bisphenol A] results in increased expression of STX6 mRNA (PMID 28628672)
- [INS protein co-treated with Dexamethasone co-treated with 1-Methyl-3-isobutylxanthine co-treated with the compound co-treated with bisphenol A] results in increased expression of SULF2 mRNA (PMID 28628672)
- [INS protein co-treated with Dexamethasone co-treated with 1-Methyl-3-isobutylxanthine co-treated with the compound co-treated with bisphenol A] results in increased expression of SUMF1 mRNA (PMID 28628672)
- [INS protein co-treated with Dexamethasone co-treated with 1-Methyl-3-isobutylxanthine co-treated with the compound co-treated with bisphenol A] results in increased expression of SUMO1P3 mRNA (PMID 28628672)
- [INS protein co-treated with Dexamethasone co-treated with 1-Methyl-3-isobutylxanthine co-treated with the compound co-treated with bisphenol A] results in increased expression of SUN2 mRNA (PMID 28628672)
- [INS protein co-treated with Dexamethasone co-treated with 1-Methyl-3-isobutylxanthine co-treated with the compound co-treated with bisphenol A] results in increased expression of SYNPO mRNA (PMID 28628672)
- [INS protein co-treated with Dexamethasone co-treated with 1-Methyl-3-isobutylxanthine co-treated with the compound co-treated with bisphenol A] results in increased expression of SZRD1 mRNA (PMID 28628672)
- [INS protein co-treated with Dexamethasone co-treated with 1-Methyl-3-isobutylxanthine co-treated with the compound co-treated with bisphenol A] results in increased expression of TACC1 mRNA (PMID 28628672)
- [INS protein co-treated with Dexamethasone co-treated with 1-Methyl-3-isobutylxanthine co-treated with the compound co-treated with bisphenol A] results in increased expression of TAF13 mRNA (PMID 28628672)
- [INS protein co-treated with Dexamethasone co-treated with 1-Methyl-3-isobutylxanthine co-treated with the compound co-treated with bisphenol A] results in increased expression of TAFA2 mRNA (PMID 28628672)
- [INS protein co-treated with Dexamethasone co-treated with 1-Methyl-3-isobutylxanthine co-treated with the compound co-treated with bisphenol A] results in increased expression of TAPBPL mRNA (PMID 28628672)
- [INS protein co-treated with Dexamethasone co-treated with 1-Methyl-3-isobutylxanthine co-treated with the compound co-treated with bisphenol A] results in increased expression of TAX1BP3 mRNA (PMID 28628672)
- [INS protein co-treated with Dexamethasone co-treated with 1-Methyl-3-isobutylxanthine co-treated with the compound co-treated with bisphenol A] results in increased expression of TBC1D22B mRNA (PMID 28628672)
- [INS protein co-treated with Dexamethasone co-treated with 1-Methyl-3-isobutylxanthine co-treated with the compound co-treated with bisphenol A] results in increased expression of TBC1D2B mRNA (PMID 28628672)
- [INS protein co-treated with Dexamethasone co-treated with 1-Methyl-3-isobutylxanthine co-treated with the compound co-treated with bisphenol A] results in increased expression of TBC1D5 mRNA (PMID 28628672)
- [INS protein co-treated with Dexamethasone co-treated with 1-Methyl-3-isobutylxanthine co-treated with the compound co-treated with bisphenol A] results in increased expression of TBCC mRNA (PMID 28628672)
- [INS protein co-treated with Dexamethasone co-treated with 1-Methyl-3-isobutylxanthine co-treated with the compound co-treated with bisphenol A] results in increased expression of TBX18 mRNA (PMID 28628672)
- [INS protein co-treated with Dexamethasone co-treated with 1-Methyl-3-isobutylxanthine co-treated with the compound co-treated with bisphenol A] results in increased expression of TCEA2 mRNA (PMID 28628672)
- [INS protein co-treated with Dexamethasone co-treated with 1-Methyl-3-isobutylxanthine co-treated with the compound co-treated with bisphenol A] results in increased expression of TCP11L2 mRNA (PMID 28628672)
- [INS protein co-treated with Dexamethasone co-treated with 1-Methyl-3-isobutylxanthine co-treated with the compound co-treated with bisphenol A] results in increased expression of TENT5B mRNA (PMID 28628672)
- [INS protein co-treated with Dexamethasone co-treated with 1-Methyl-3-isobutylxanthine co-treated with the compound co-treated with bisphenol A] results in increased expression of TERF1 mRNA (PMID 28628672)
- [INS protein co-treated with Dexamethasone co-treated with 1-Methyl-3-isobutylxanthine co-treated with the compound co-treated with bisphenol A] results in increased expression of TFE3 mRNA (PMID 28628672)
- [INS protein co-treated with Dexamethasone co-treated with 1-Methyl-3-isobutylxanthine co-treated with the compound co-treated with bisphenol A] results in increased expression of TGFBR2 mRNA (PMID 28628672)
- [INS protein co-treated with Dexamethasone co-treated with 1-Methyl-3-isobutylxanthine co-treated with the compound co-treated with bisphenol A] results in increased expression of THAP1 mRNA (PMID 28628672)
- [INS protein co-treated with Dexamethasone co-treated with 1-Methyl-3-isobutylxanthine co-treated with the compound co-treated with bisphenol A] results in increased expression of THAP3 mRNA (PMID 28628672)
- [INS protein co-treated with Dexamethasone co-treated with 1-Methyl-3-isobutylxanthine co-treated with the compound co-treated with bisphenol A] results in increased expression of THAP7-AS1 mRNA (PMID 28628672)
- [INS protein co-treated with Dexamethasone co-treated with 1-Methyl-3-isobutylxanthine co-treated with the compound co-treated with bisphenol A] results in increased expression of THRA mRNA (PMID 28628672)
- [INS protein co-treated with Dexamethasone co-treated with 1-Methyl-3-isobutylxanthine co-treated with the compound co-treated with bisphenol A] results in increased expression of THYN1 mRNA (PMID 28628672)
- [INS protein co-treated with Dexamethasone co-treated with 1-Methyl-3-isobutylxanthine co-treated with the compound co-treated with bisphenol A] results in increased expression of TICAM1 mRNA (PMID 28628672)
- [INS protein co-treated with Dexamethasone co-treated with 1-Methyl-3-isobutylxanthine co-treated with the compound co-treated with bisphenol A] results in increased expression of TICAM2 mRNA (PMID 28628672)
- [INS protein co-treated with Dexamethasone co-treated with 1-Methyl-3-isobutylxanthine co-treated with the compound co-treated with bisphenol A] results in increased expression of TIGD6 mRNA (PMID 28628672)
- [INS protein co-treated with Dexamethasone co-treated with 1-Methyl-3-isobutylxanthine co-treated with the compound co-treated with bisphenol A] results in increased expression of TIMMDC1 mRNA (PMID 28628672)
- [INS protein co-treated with Dexamethasone co-treated with 1-Methyl-3-isobutylxanthine co-treated with the compound co-treated with bisphenol A] results in increased expression of TIMP3 mRNA (PMID 28628672)
- [INS protein co-treated with Dexamethasone co-treated with 1-Methyl-3-isobutylxanthine co-treated with the compound co-treated with bisphenol A] results in increased expression of TLE3 mRNA (PMID 28628672)
- [INS protein co-treated with Dexamethasone co-treated with 1-Methyl-3-isobutylxanthine co-treated with the compound co-treated with bisphenol A] results in increased expression of TLR3 mRNA (PMID 28628672)
- [INS protein co-treated with Dexamethasone co-treated with 1-Methyl-3-isobutylxanthine co-treated with the compound co-treated with bisphenol A] results in increased expression of TM2D1 mRNA (PMID 28628672)
- [INS protein co-treated with Dexamethasone co-treated with 1-Methyl-3-isobutylxanthine co-treated with the compound co-treated with bisphenol A] results in increased expression of TMBIM4 mRNA (PMID 28628672)
- [INS protein co-treated with Dexamethasone co-treated with 1-Methyl-3-isobutylxanthine co-treated with the compound co-treated with bisphenol A] results in increased expression of TMED10 mRNA (PMID 28628672)
- [INS protein co-treated with Dexamethasone co-treated with 1-Methyl-3-isobutylxanthine co-treated with the compound co-treated with bisphenol A] results in increased expression of TMED9 mRNA (PMID 28628672)
- [INS protein co-treated with Dexamethasone co-treated with 1-Methyl-3-isobutylxanthine co-treated with the compound co-treated with bisphenol A] results in increased expression of TMEM132C mRNA (PMID 28628672)
- [INS protein co-treated with Dexamethasone co-treated with 1-Methyl-3-isobutylxanthine co-treated with the compound co-treated with bisphenol A] results in increased expression of TMEM140 mRNA (PMID 28628672)
- [INS protein co-treated with Dexamethasone co-treated with 1-Methyl-3-isobutylxanthine co-treated with the compound co-treated with bisphenol A] results in increased expression of TMEM185A mRNA (PMID 28628672)
- [INS protein co-treated with Dexamethasone co-treated with 1-Methyl-3-isobutylxanthine co-treated with the compound co-treated with bisphenol A] results in increased expression of TMEM200C mRNA (PMID 28628672)
- [INS protein co-treated with Dexamethasone co-treated with 1-Methyl-3-isobutylxanthine co-treated with the compound co-treated with bisphenol A] results in increased expression of TMEM230 mRNA (PMID 28628672)
- [INS protein co-treated with Dexamethasone co-treated with 1-Methyl-3-isobutylxanthine co-treated with the compound co-treated with bisphenol A] results in increased expression of TMEM245 mRNA (PMID 28628672)
- [INS protein co-treated with Dexamethasone co-treated with 1-Methyl-3-isobutylxanthine co-treated with the compound co-treated with bisphenol A] results in increased expression of TMEM258 mRNA (PMID 28628672)
- [INS protein co-treated with Dexamethasone co-treated with 1-Methyl-3-isobutylxanthine co-treated with the compound co-treated with bisphenol A] results in increased expression of TMEM30B mRNA (PMID 28628672)
- [INS protein co-treated with Dexamethasone co-treated with 1-Methyl-3-isobutylxanthine co-treated with the compound co-treated with bisphenol A] results in increased expression of TMEM38A mRNA (PMID 28628672)
- [INS protein co-treated with Dexamethasone co-treated with 1-Methyl-3-isobutylxanthine co-treated with the compound co-treated with bisphenol A] results in increased expression of TMEM41A mRNA (PMID 28628672)
- [INS protein co-treated with Dexamethasone co-treated with 1-Methyl-3-isobutylxanthine co-treated with the compound co-treated with bisphenol A] results in increased expression of TMEM42 mRNA (PMID 28628672)
- [INS protein co-treated with Dexamethasone co-treated with 1-Methyl-3-isobutylxanthine co-treated with the compound co-treated with bisphenol A] results in increased expression of TMEM50B mRNA (PMID 28628672)
- [INS protein co-treated with Dexamethasone co-treated with 1-Methyl-3-isobutylxanthine co-treated with the compound co-treated with bisphenol A] results in increased expression of TMEM59 mRNA (PMID 28628672)
- [INS protein co-treated with Dexamethasone co-treated with 1-Methyl-3-isobutylxanthine co-treated with the compound co-treated with bisphenol A] results in increased expression of TMEM64 mRNA (PMID 28628672)
- [INS protein co-treated with Dexamethasone co-treated with 1-Methyl-3-isobutylxanthine co-treated with the compound co-treated with bisphenol A] results in increased expression of TMEM86A mRNA (PMID 28628672)
- [INS protein co-treated with Dexamethasone co-treated with 1-Methyl-3-isobutylxanthine co-treated with the compound co-treated with bisphenol A] results in increased expression of TMOD2 mRNA (PMID 28628672)
- [INS protein co-treated with Dexamethasone co-treated with 1-Methyl-3-isobutylxanthine co-treated with the compound co-treated with bisphenol A] results in increased expression of TMSB15A mRNA (PMID 28628672)
- [INS protein co-treated with Dexamethasone co-treated with 1-Methyl-3-isobutylxanthine co-treated with the compound co-treated with bisphenol A] results in increased expression of TNFAIP8 mRNA (PMID 28628672)
- [INS protein co-treated with Dexamethasone co-treated with 1-Methyl-3-isobutylxanthine co-treated with the compound co-treated with bisphenol A] results in increased expression of TNFRSF1A mRNA (PMID 28628672)
- [INS protein co-treated with Dexamethasone co-treated with 1-Methyl-3-isobutylxanthine co-treated with the compound co-treated with bisphenol A] results in increased expression of TNFSF10 mRNA (PMID 28628672)
- [INS protein co-treated with Dexamethasone co-treated with 1-Methyl-3-isobutylxanthine co-treated with the compound co-treated with bisphenol A] results in increased expression of TNFSF12 mRNA (PMID 28628672)
- [INS protein co-treated with Dexamethasone co-treated with 1-Methyl-3-isobutylxanthine co-treated with the compound co-treated with bisphenol A] results in increased expression of TNNC2 mRNA (PMID 28628672)
- [INS protein co-treated with Dexamethasone co-treated with 1-Methyl-3-isobutylxanthine co-treated with the compound co-treated with bisphenol A] results in increased expression of TNNT3 mRNA (PMID 28628672)
- [INS protein co-treated with Dexamethasone co-treated with 1-Methyl-3-isobutylxanthine co-treated with the compound co-treated with bisphenol A] results in increased expression of TOR1AIP1 mRNA (PMID 28628672)
- [INS protein co-treated with Dexamethasone co-treated with 1-Methyl-3-isobutylxanthine co-treated with the compound co-treated with bisphenol A] results in increased expression of TOR4A mRNA (PMID 28628672)
- [INS protein co-treated with Dexamethasone co-treated with 1-Methyl-3-isobutylxanthine co-treated with the compound co-treated with bisphenol A] results in increased expression of TRABD2A mRNA (PMID 28628672)
- [INS protein co-treated with Dexamethasone co-treated with 1-Methyl-3-isobutylxanthine co-treated with the compound co-treated with bisphenol A] results in increased expression of TRAPPC10 mRNA (PMID 28628672)
- [INS protein co-treated with Dexamethasone co-treated with 1-Methyl-3-isobutylxanthine co-treated with the compound co-treated with bisphenol A] results in increased expression of TRAPPC2B mRNA (PMID 28628672)
- [INS protein co-treated with Dexamethasone co-treated with 1-Methyl-3-isobutylxanthine co-treated with the compound co-treated with bisphenol A] results in increased expression of TRAPPC6A mRNA (PMID 28628672)
- [INS protein co-treated with Dexamethasone co-treated with 1-Methyl-3-isobutylxanthine co-treated with the compound co-treated with bisphenol A] results in increased expression of TRAPPC9 mRNA (PMID 28628672)
- [INS protein co-treated with Dexamethasone co-treated with 1-Methyl-3-isobutylxanthine co-treated with the compound co-treated with bisphenol A] results in increased expression of TRIM35 mRNA (PMID 28628672)
- [INS protein co-treated with Dexamethasone co-treated with 1-Methyl-3-isobutylxanthine co-treated with the compound co-treated with bisphenol A] results in increased expression of TRIM4 mRNA (PMID 28628672)
- [INS protein co-treated with Dexamethasone co-treated with 1-Methyl-3-isobutylxanthine co-treated with the compound co-treated with bisphenol A] results in increased expression of TRIM6 mRNA (PMID 28628672)
- [INS protein co-treated with Dexamethasone co-treated with 1-Methyl-3-isobutylxanthine co-treated with the compound co-treated with bisphenol A] results in increased expression of TRIQK mRNA (PMID 28628672)
- [INS protein co-treated with Dexamethasone co-treated with 1-Methyl-3-isobutylxanthine co-treated with the compound co-treated with bisphenol A] results in increased expression of TRMT61A mRNA (PMID 28628672)
- [INS protein co-treated with Dexamethasone co-treated with 1-Methyl-3-isobutylxanthine co-treated with the compound co-treated with bisphenol A] results in increased expression of TSPAN31 mRNA (PMID 28628672)
- [INS protein co-treated with Dexamethasone co-treated with 1-Methyl-3-isobutylxanthine co-treated with the compound co-treated with bisphenol A] results in increased expression of TSPAN3 mRNA (PMID 28628672)
- [INS protein co-treated with Dexamethasone co-treated with 1-Methyl-3-isobutylxanthine co-treated with the compound co-treated with bisphenol A] results in increased expression of TSPAN6 mRNA (PMID 28628672)
- [INS protein co-treated with Dexamethasone co-treated with 1-Methyl-3-isobutylxanthine co-treated with the compound co-treated with bisphenol A] results in increased expression of TUBA8 mRNA (PMID 28628672)
- [INS protein co-treated with Dexamethasone co-treated with 1-Methyl-3-isobutylxanthine co-treated with the compound co-treated with bisphenol A] results in increased expression of TUSC2 mRNA (PMID 28628672)
- [INS protein co-treated with Dexamethasone co-treated with 1-Methyl-3-isobutylxanthine co-treated with the compound co-treated with bisphenol A] results in increased expression of TWIST2 mRNA (PMID 28628672)
- [INS protein co-treated with Dexamethasone co-treated with 1-Methyl-3-isobutylxanthine co-treated with the compound co-treated with bisphenol A] results in increased expression of UBE2D4 mRNA (PMID 28628672)
- [INS protein co-treated with Dexamethasone co-treated with 1-Methyl-3-isobutylxanthine co-treated with the compound co-treated with bisphenol A] results in increased expression of UBE2H mRNA (PMID 28628672)
- [INS protein co-treated with Dexamethasone co-treated with 1-Methyl-3-isobutylxanthine co-treated with the compound co-treated with bisphenol A] results in increased expression of UBR1 mRNA (PMID 28628672)
- [INS protein co-treated with Dexamethasone co-treated with 1-Methyl-3-isobutylxanthine co-treated with the compound co-treated with bisphenol A] results in increased expression of UNC50 mRNA (PMID 28628672)

Compound: Indomethacin (MeSH D007213)
